# SCO5692 regulon

Organism: Streptomyces avermitilis MA-4680
Source: RegPrecise 3
Regulator type: Transcription factor
Regulation mode: repressor
Size: 9 genes in 3 operons
Method: comparative genomics reconstruction; positions are relative to the first gene's start codon

Regulated operons:
- bglX. Sites: GAGTCGAAGCGCTTCGATGT at -235 (score 6.3); GCATCGAAGCGCTTCGAAAG at -53 (score 6.5). Genes: bglX (SAV_2578): Glycoside hydrolase.
- SAV_2577-SAV_2576-SAV_2575-SAV_2574-SAV_2573-SAV_2572-SAV_2571. Site: ACATCGAAGCGCTTCGACTC at -151 (score 6.6). Genes: SAV_2577: Predicted multiple sugar ABC transporter, substrate-binding protein; SAV_2576: Predicted multiple sugar ABC transporter, permease protein 1; SAV_2575: Predicted multiple sugar ABC transporter, permease protein 2; SAV_2574: Predicted glycosyl hydrolase; SAV_2573: Beta-galactosidase (EC 3.2.1.23); SAV_2572: Predicted secreted protein; SAV_2571: Predicted sugar hydrolase.
- SCO5692. Site: TTGTCGAAGCGCTTCGACAG at -125 (score 6.6). Genes: SCO5692 (SAV_2569): Predicted sugar utilization transcriptional regulator, LacI family.

Biological process: Sugar utilization
Regulator family: LacI
Regulator locus tag: SAV_2569
Regulog: SCO5692 - Streptomycetaceae
